Curated chemical-gene interactions, Comparative Toxicogenomics Database
Organism: Homo sapiens

Effects on cell and tissue processes:
- [Ribavirin affects heterocycle metabolic process] which results in decreased abundance of the compound, in Lung, Cell Line, Tumor (PMID 36529159)
- [shuanghuang shengbai affects NAD metabolic process] which affects the abundance of the compound, in Lung, Cell Line, Tumor, Serum (PMID 36933457)

Compound: N'-methyl-2-pyridone-5-carboxamide (MeSH C005211)
